Organism: Mus musculus
Assembly: Heterodimer

Components:
Krt36 (Keratin, type I cuticular Ha6, UniProt B1AQ75), 1 copy
Krt86 (Keratin, type II cuticular Hb6, UniProt P97861), 1 copy

Evidence: biological system reconstruction evidence based on orthology evidence used in manual assertion (ECO:0005544)
References: PMID 26181054, PMID 32296183

Complex: Keratin-36 - Keratin-86 dimer complex
Complex Portal accession: CPX-5870
Also called: K36/K86 complex

Part of the intermediate filaments of the cytoskeleton. Mostly found in hair.

Properties: Acidic (type I) and basic (type II) keratin proteins bind each other to form acidic-basic heterodimers that have a tri-domain structure: a head, a central rod, and a tail domain. Heterodimers associate to make keratin filaments (heteropolymers).

Gene Ontology: keratin filament (GO:0045095)